polynucleotide 5'-hydroxyl-kinase
Rhea reaction RHEA:15669

Enzyme classification: EC 2.7.1.78, polynucleotide 5'-hydroxyl-kinase
Equation: a 5'-end dephospho-2'-deoxyribonucleoside-DNA + ATP = a 5'-end 5'-phospho-2'-deoxyribonucleoside-DNA + ADP + H(+)
Left side:
- a 5'-end dephospho-2'-deoxyribonucleoside-DNA: GENERIC:13184; reactive part 5'-end 2'-deoxyribonucleoside (CHEBI:136416)
- ATP [ATP(4−)]: CHEBI:30616; formula C10H12N5O13P3, charge -4; SMILES Nc1ncnc2c1ncn2[C@@H]1O[C@H](COP(=O)([O-])OP(=O)([O-])OP(=O)([O-])[O-])[C@@H](O)[C@H]1O
Right side:
- a 5'-end 5'-phospho-2'-deoxyribonucleoside-DNA: GENERIC:13180; reactive part 5'-phosphate 2'-deoxynucleoside residue (CHEBI:136412)
- ADP [ADP(3−)]: CHEBI:456216; formula C10H12N5O10P2, charge -3; SMILES Nc1ncnc2c1ncn2[C@@H]1O[C@H](COP(=O)([O-])OP(=O)([O-])[O-])[C@@H](O)[C@H]1O
- H(+) [hydron]: CHEBI:15378; formula H, charge 1; SMILES [H+]
Reaction SMILES (left to right): *O[C@H]1C[C@H](*)O[C@@H]1CO.NC1=NC=NC2=C1N=CN2[C@@H]1O[C@H](COP(=O)([O-])OP(=O)([O-])OP(=O)([O-])[O-])[C@@H](O)[C@H]1O>>*O[C@H]1C[C@H](*)O[C@@H]1COP(=O)([O-])[O-].NC1=NC=NC2=C1N=CN2[C@@H]1O[C@H](COP(=O)([O-])OP(=O)([O-])[O-])[C@@H](O)[C@H]1O.[H+]
Status: approved, chemically balanced.
Gene Ontology function: GO:0046404 ATP-dependent polydeoxyribonucleotide 5'-hydroxyl-kinase activity
Cross-references: MetaCyc POLYNUCLEOTIDE-5-HYDROXYL-KINASE-RXN; KEGG R03840

Enzymes curated in Swiss-Prot (24 proteins, 18 organisms):
- Homo sapiens (Human): NOL9, Polynucleotide 5'-hydroxyl-kinase NOL9 (Q5SY16; experimental; PMID:21063389); CLP1, Polyribonucleotide 5'-hydroxyl-kinase Clp1 (Q92989; by sequence model); PNKP, Bifunctional polynucleotide phosphatase/kinase (Q96T60; experimental; PMID:10446192, PMID:10446193)
- Pyrococcus horikoshii (strain ATCC 700860 / DSM 12428 / JCM 9974 / NBRC 100139 / OT-3): PH0197, Polyribonucleotide 5'-hydroxyl-kinase PH0197 (O57936; experimental; PMID:19299550)
- Schizosaccharomyces pombe (strain 972 / ATCC 24843) (Fission yeast): pnk1, Bifunctional polynucleotide phosphatase/kinase (O13911; physiological direction left-to-right; experimental; PMID:11729194)
- Acanthamoeba polyphaga mimivirus (APMV): MIMI_L469, Putative bifunctional polynucleotide phosphatase/kinase (Q5UQD2)
- Autographa californica nuclear polyhedrosis virus (AcMNPV): PNK/PNL, Putative bifunctional polynucleotide kinase/RNA ligase (P41476)
- Bos taurus (Bovine): CLP1, Polyribonucleotide 5'-hydroxyl-kinase Clp1 (A2VE01; by sequence model); NOL9, Polynucleotide 5'-hydroxyl-kinase NOL9 (E1BPN0; by similarity)
- Danio rerio (Zebrafish) (Brachydanio rerio): clp1, Polyribonucleotide 5'-hydroxyl-kinase Clp1 (E7F3I6); nol9, Polynucleotide 5'-hydroxyl-kinase NOL9 (E7F654; by similarity)
- Enterobacteria phage T4 (Bacteriophage T4): pseT, Polynucleotide kinase (P06855)
- Gallus gallus (Chicken): CLP1, Polyribonucleotide 5'-hydroxyl-kinase Clp1 (Q5ZJL4; by sequence model)
- Macaca fascicularis (Crab-eating macaque) (Cynomolgus monkey): CLP1, Polyribonucleotide 5'-hydroxyl-kinase Clp1 (Q4R7R3; by sequence model)
- Methanocaldococcus jannaschii (strain ATCC 43067 / DSM 2661 / JAL-1 / JCM 10045 / NBRC 100440) (Methanococcus jannaschii): MJ1315, Polyribonucleotide 5'-hydroxyl-kinase MJ1315 (Q58711)
- Mus musculus (Mouse): Nol9, Polynucleotide 5'-hydroxyl-kinase NOL9 (Q3TZX8; by similarity); Clp1, Polyribonucleotide 5'-hydroxyl-kinase Clp1 (Q99LI9; by sequence model); Pnkp, Bifunctional polynucleotide phosphatase/kinase (Q9JLV6; by similarity)
- Pyrococcus abyssi (strain GE5 / Orsay): PYRAB01840, Polyribonucleotide 5'-hydroxyl-kinase PYRAB01840 (Q9V290)
- Pyrococcus furiosus (strain ATCC 43587 / DSM 3638 / JCM 8422 / Vc1): PF0112, Polyribonucleotide 5'-hydroxyl-kinase PF0112 (Q8U4H6)
- Rattus norvegicus (Rat): Clp1, Polyribonucleotide 5'-hydroxyl-kinase Clp1 (Q5PQL4; by sequence model)
- Thermococcus kodakarensis (strain ATCC BAA-918 / JCM 12380 / KOD1) (Pyrococcus kodakaraensis (strain KOD1)): TK1956, Polyribonucleotide 5'-hydroxyl-kinase TK1956 (Q5JDN6)
- Xenopus laevis (African clawed frog): clp1, Polyribonucleotide 5'-hydroxyl-kinase Clp1 (Q6NS21; by sequence model)
- Xenopus tropicalis (Western clawed frog) (Silurana tropicalis): clp1, Polyribonucleotide 5'-hydroxyl-kinase Clp1 (Q66JK4; by sequence model)

Literature: PMID:4287929, PMID:19299550, PMID:4287930
